Type: protein
Organism: Homo sapiens

Targets:
[this protein] increases the expression of CD68 by transcriptional regulation (indirect). PMID 12676954
[this protein] increases the expression of IL2RA by transcriptional regulation (indirect). PMID 7862168
[this protein] represses the expression of FCER1A by transcriptional regulation (indirect). PMID 11971001

Regulator: ELF1
Identifier: P32519
Protein name: ETS-related transcription factor Elf-1